MNXR162078: Phospholipid: diacylglycerol acyltransferase (16:0/16:0/16:0)

Reaction: 1-16:1(9Z)-2-lysophosphatidylcholine (MNXM1091650) + Triacylglycerol (16:0/16:0/16:0) (MNXM1094173) = Phosphatidylcholine(16:1(9Z)/16:0) (MNXM1093734) + 1,2-dihexadecanoyl-sn-glycerol (MNXM3132)
Not balanced or not checked.
Compounds:
- 1-16:1(9Z)-2-lysophosphatidylcholine (MNXM1091650; biggM:1agpc161)
- Triacylglycerol (16:0/16:0/16:0) (MNXM1094173; biggM:tag160160160)
- Phosphatidylcholine(16:1(9Z)/16:0) (MNXM1093734; biggM:pc1619Z160)
- 1,2-dihexadecanoyl-sn-glycerol (MNXM3132; chebi:82929), C35H68O5, charge 0, SMILES CCCCCCCCCCCCCCCC(=O)OC[C@H](CO)OC(=O)CCCCCCCCCCCCCCC

The same reaction in each source database:
- BiGG PLDAGAT_PALM_PALM_PALM_PC_3_c (Phospholipid: diacylglycerol acyltransferase (16:0/16:0/16:0)): 1-16:1(9Z)-2-lysophosphatidylcholine + Triacylglycerol (16:0/16:0/16:0) = 1,2-Diacyl-sn-glycerol (dihexadecanoyl, n-C16:0) + Phosphatidylcholine(16:1(9Z)/16:0)
